1-deoxymethyl-sphinganine + NADP(+) = 1-deoxymethyl-3-dehydrosphinganine + NADPH + H(+)
Rhea reaction RHEA:34247

Left side:
- 1-deoxymethyl-sphinganine [1-deoxymethylsphinganine(1+)]: CHEBI:67108; formula C17H38NO, charge 1; SMILES CCCCCCCCCCCCCCC[C@@H](O)C[NH3+]
- NADP(+) [NADP(3−)]: CHEBI:58349; formula C21H25N7O17P3, charge -3; SMILES NC(=O)c1ccc[n+]([C@@H]2O[C@H](COP(=O)([O-])OP(=O)([O-])OC[C@H]3O[C@@H](n4cnc5c(N)ncnc54)[C@H](OP(=O)([O-])[O-])[C@@H]3O)[C@@H](O)[C@H]2O)c1
Right side:
- 1-deoxymethyl-3-dehydrosphinganine [1-deoxymethyl-3-dehydrosphinganine(1+)]: CHEBI:67177; formula C17H36NO, charge 1; SMILES CCCCCCCCCCCCCCCC(=O)C[NH3+]
- NADPH [NADPH(4−)]: CHEBI:57783; formula C21H26N7O17P3, charge -4; SMILES NC(=O)C1=CN([C@@H]2O[C@H](COP(=O)([O-])OP(=O)([O-])OC[C@H]3O[C@@H](n4cnc5c(N)ncnc54)[C@H](OP(=O)([O-])[O-])[C@@H]3O)[C@@H](O)[C@H]2O)C=CC1
- H(+) [hydron]: CHEBI:15378; formula H, charge 1; SMILES [H+]
Reaction SMILES (left to right): CCCCCCCCCCCCCCC[C@@H](O)C[NH3+].NC(=O)C1=CC=C[N+]([C@@H]2O[C@H](COP(=O)([O-])OP(=O)([O-])OC[C@H]3O[C@@H](N4C=NC5=C4N=CN=C5N)[C@H](OP(=O)([O-])[O-])[C@@H]3O)[C@@H](O)[C@H]2O)=C1>>CCCCCCCCCCCCCCCC(=O)C[NH3+].NC(=O)C1=CN([C@@H]2O[C@H](COP(=O)([O-])OP(=O)([O-])OC[C@H]3O[C@@H](N4C=NC5=C4N=CN=C5N)[C@H](OP(=O)([O-])[O-])[C@@H]3O)[C@@H](O)[C@H]2O)C=CC1.[H+]
Status: approved, chemically balanced.
